MNXR159988: O antigen group O:4 flippase

Reaction: Periplasmic O antigen group O:XX repeat unit on undecaprenyl diphosphate carrier [side 1] = Periplasmic O antigen group O:XX repeat unit on undecaprenyl diphosphate carrier [side 2]
Mass and charge balanced. Transport between compartments.
Compounds:
- Periplasmic O antigen group O:XX repeat unit on undecaprenyl diphosphate carrier (MNXM1094351; biggM:udcdpgal_a1_3_rmn_a1_4_man_a1_3_abe)

The same reaction in each source database:
- BiGG OA4F (O antigen group O:4 flippase): Periplasmic O antigen group O:XX repeat unit on undecaprenyl diphosphate carrier [periplasm] = Periplasmic O antigen group O:XX repeat unit on undecaprenyl diphosphate carrier [cytosol]
